Category: Cryptophthalmos syndrome
Organism: Homo sapiens
Source: DisGeNet, disease

Members (3):
FRAS1, FREM2, GRIP1